Guyton Model: stress_relaxation (CellML model, repository biosimulations/biosimulations-physiome)

Publication: PMID 4334846

This CellML model has been validated. Due to the differences between procedural code (in this case C-code) and declarative languages (CellML), some aspects of the original model were not able to be encapsulated by the CellML model (such as the damping of variables). This may affect the transient behaviour of the model, however the steady-state behaviour would remain the same. The equations in this file and the steady-state output from the model conform to the results from the MODSIM program.
Arthur Guyton (1919-2003) was an American physiologist who became famous for his 1950s experiments in which he studied the physiology of cardiac output and its relationship with the peripheral circulation. The results of these experiments challenged the conventional wisdom that it was the heart itself that controlled cardiac output. Instead Guyton demonstrated that it was the need of the body tissues for oxygen which was the real regulator of cardiac output. The "Guyton Curves" describe the relationship between right atrial pressures and cardiac output, and they form a foundation for understanding the physiology of circulation.
The Guyton model of fluid, electrolyte, and circulatory regulation is an extensive mathematical model of human circulatory physiology, capable of simulating a variety of experimental conditions, and contains a number of linked subsystems relating to circulation and its neuroendocrine control.
This is a CellML translation of the Guyton model of the regulation of the circulatory system. The complete model consists of separate modules each of which characterise a separate physiological subsystems. The Circulation Dynamics is the primary system, to which other modules/blocks are connected. The other modules characterise the dynamics of the kidney, electrolytes and cell water, thirst and drinking, hormone regulation, autonomic regulation, cardiovascular system etc, and these feedback on the central circulation model. The CellML code in these modules is based on the C code from the programme C-MODSIM created by Dr Jean-Pierre Montani.
This particular CellML model describes the effect of stress relaxation on basic venous volume (V0). This model calculates the effect over a period of time caused by excess volume (or too little volume) in the venous tree to cause changes in the volume holding capacity of the venous tree when it is fully filled with blood but at zero pressure. In this model, there are two separate parallel stress relaxations of the veins. One of these has a short time constant (SRK) and the other has a long time constant (SRK2).
There are several publications referring to the Guyton model. One of these papers is cited below:
Circulation: Overall Regulation, A.C. Guyton, T.G. Coleman, and H.J. Granger, 1972, Annual Review of Physiology , 34, 13-44. PubMed ID: 4334846

Component stress_relaxation
  values: VVE = 0.743224 litre
Component short_term_stress_relaxation
  values: VV7 = 0.00366525 litre
  d(VV7)/dtime = ((VVE - 0.74) * SR - VV7) / SRK
Component long_term_stress_relaxation
  values: VV6 = 0.0101913 litre
  d(VV6)/dtime = ((VVE - 0.74) * SR2 - VV6) / SRK2
Component parameter_values
  values: SR = 1, SR2 = 1, SRK = 5 minute, SRK2 = 10000 minute